threonine biosynthesis (PW000817)

Organism: Escherichia coli K-12 MG1655
Source: ECMDB

Reactions of these enzymes among the pathway's metabolites:
1. L-Aspartic acid + Adenosine triphosphate => Adenosine diphosphate + L-Aspartyl-4-phosphate + ADP; enzyme: Lysine-sensitive aspartokinase 3 (lysC)
2. L-Aspartyl-4-phosphate + NADPH + Hydrogen Ion => Phosphate + NADP + L-Aspartate-semialdehyde; enzyme: Aspartate-semialdehyde dehydrogenase (asd)
3. L-Aspartate-semialdehyde + Hydrogen ion + NADPH => NADP + L-Homoserine; enzyme: Bifunctional aspartokinase/homoserine dehydrogenase 1 (thrA), Bifunctional aspartokinase/homoserine dehydrogenase 2 (metL)
4. L-Homoserine + Adenosine triphosphate => Adenosine diphosphate + Hydrogen ion + O-Phosphohomoserine + ADP; enzyme: Homoserine kinase (thrB)
5. O-Phosphohomoserine + Water => Phosphate + L-Threonine; enzyme: Threonine synthase (thrC)
6. L-Threonine + NAD => Hydrogen Ion + NADH + L-2-Amino-3-oxobutanoic acid; enzyme: L-threonine 3-dehydrogenase (tdh)
7. L-2-Amino-3-oxobutanoic acid + Coenzyme A => Acetyl-CoA + Glycine; enzyme: 2-amino-3-ketobutyrate coenzyme A ligase (kbl)
8. L-Homoserine + Adenosine triphosphate => Adenosine diphosphate + Hydrogen Ion + O-Phosphohomoserine; enzyme: Homoserine kinase (thrB)
9. L-Aspartic acid + Adenosine triphosphate => Adenosine diphosphate + L-Aspartyl-4-phosphate; enzyme: Lysine-sensitive aspartokinase 3 (lysC)

Proteins:
2-amino-3-ketobutyrate coenzyme A ligase (kbl, b3617, P0AB77); Aspartate aminotransferase (aspC, b0928, P00509); Aspartate-semialdehyde dehydrogenase (asd, b3433, P0A9Q9); Bifunctional aspartokinase/homoserine dehydrogenase 1 (thrA, b0002, P00561); Bifunctional aspartokinase/homoserine dehydrogenase 2 (metL, b3940, P00562); Homoserine kinase (thrB, b0003, P00547); L-threonine 3-dehydrogenase (tdh, b3616, P07913); Lysine-sensitive aspartokinase 3 (lysC, b4024, P08660); Stress response kinase A (srkA, b3859, P0C0K3); Threonine synthase (thrC, b0004, P00934); Threonine/serine transporter tdcC (tdcC, ECDH10B_3290, B1XGT1)

Metabolites:
ADP; Acetyl-CoA; Adenosine triphosphate; Aminomalonic acid; Calcium; Coenzyme A; Glycine; Hydrogen ion; Iron; L-2-Amino-3-oxobutanoic acid; L-Aspartate-semialdehyde; L-Aspartic acid; L-Aspartyl-4-phosphate; L-Glutamate; L-Homoserine; L-Threonine; Methylmalonyl-CoA; NAD; NADH; NADP; NADPH; O-Phosphohomoserine; Oxalacetic acid; Oxoglutaric acid; Phosphate; Pyridoxal 5'-phosphate; Water; Zinc